Reaction: 1-16:1(9Z)-2-lysophosphatidylcholine + Triacylglycerol (16:1(9Z)/16:1(9Z)/18:2(9Z,12Z)) = Phosphatidylcholine(16:1(9Z)/18:2(9Z,12Z)) + 1,2-Diacyl-sn-glycerol (dihexadec-9-enoyl, n-C16:1)
Not balanced or not checked.
Compounds:
- 1-16:1(9Z)-2-lysophosphatidylcholine (MNXM1091650; biggM:1agpc161)
- Triacylglycerol (16:1(9Z)/16:1(9Z)/18:2(9Z,12Z)) (MNXM1094197; biggM:tag1619Z1619Z182n6)
- Phosphatidylcholine(16:1(9Z)/18:2(9Z,12Z)) (MNXM1093737; biggM:pc1619Z182n6)
- 1,2-Diacyl-sn-glycerol (dihexadec-9-enoyl, n-C16:1) (MNXM3774; biggM:12dgr161), C35H64O5, charge 0, SMILES CCCCCCC=CCCCCCCCC(=O)OCC(CO)OC(=O)CCCCCCCC=CCCCCCC

The same reaction in each source database:
- BiGG: 1-16:1(9Z)-2-lysophosphatidylcholine + Triacylglycerol (16:1(9Z)/16:1(9Z)/18:2(9Z,12Z)) = 1,2-Diacyl-sn-glycerol (dihexadec-9-enoyl, n-C16:1) + Phosphatidylcholine(16:1(9Z)/18:2(9Z,12Z))

Names: Phospholipid: diacylglycerol acyltransferase (16:1(9Z)/16:1(9Z)/18:2(9Z,12Z))

Source identifiers: BiGG PLDAGAT_HDE_HDE_LNA_PC_3_c
MetaNetX MNXR161390
